IFA38 (SGD:S000000363)
Organism: Saccharomyces cerevisiae S288C
Type: Gene Ontology causal activity model

Annotated activities:
- IFA38 has ketoreductase activity [mutant phenotype: PMID 12087109]
- IFA38 acts in sphingolipid biosynthetic process [mutant phenotype: PMID 23263984]
- IFA38 acts in very long-chain fatty acid biosynthetic process [mutant phenotype: PMID 23263984]
- IFA38 acts in fatty acid elongation [mutant phenotype: PMID 12087109]
Other statements:
- IFA38 (located in endoplasmic reticulum membrane) [direct assay: PMID 23263984]
- IFA38 (located in endoplasmic reticulum) [direct assay: PMID 12087109]